Methionine Metabolism in Komagataella pastoris
Subsystem of Torres2019 - Contextualized P. pastoris GSMM under glucose growth and various oxygenation levels (BioModels MODEL1910040001), a genome-scale metabolic model of Komagataella pastoris. It holds 17 reactions and 16 genes.

1. cystathione b-lyase, peroxisomal (CYSTLp), EC 4.4.1.8
   H2O + L-Cystathionine → Ammonium + Pyruvate + L-Homocysteine  (peroxisome)
   Genes: COBRAProtein168 [PAS_chr2-1_0358]

2. 5'-methylthioadenosine phosphorylase (MTAP), EC 2.4.2.28
   Phosphate + 5-Methylthioadenosine → Adenine + 5-Methylthio-5-deoxy-D-ribose 1-phosphate  (cytosol)
   Genes: COBRAProtein229 [RPPA05610]

3. 5-methylthioribose-1-phosphate isomerase (MTRI), EC 5.3.1.23
   5-Methylthio-5-deoxy-D-ribose 1-phosphate → 5-Methylthio-5-deoxy-D-ribulose 1-phosphate  (cytosol)
   Genes: COBRAProtein852 [PAS_chr1-4_0545]

4. 5-Methylthio-5-deoxy-D-ribulose 1-phosphate dehydratase (MDRPD), EC 4.2.1.109
   5-Methylthio-5-deoxy-D-ribulose 1-phosphate → H2O + 2,3-diketo-5-methylthio-1-phosphopentane  (cytosol)
   Genes: COBRAProtein844 [PAS_chr4_0280]

5. homoserine O-trans-acetylase (HSERTA), EC 2.3.1.31
   Acetyl-CoA + L-Homoserine → CoA + O-Acetyl-L-homoserine  (cytosol)
   Genes: COBRAProtein823 [PAS_chr4_0865]

6. O-acetylhomoserine (thiol)-lyase (AHSERL), EC 4.2.99.10
   O-Acetyl-L-homoserine + Methanethiol → H+ + L-Methionine + Acetate  (cytosol)
   Genes: COBRAProtein124 [PAS_chr4_0330]

7. methionine adenosyltransferase (METAT), EC 2.5.1.6
   H2O + ATP + L-Methionine → Diphosphate + Phosphate + S-Adenosyl-L-methionine  (cytosol)
   Genes: COBRAProtein845 [PAS_chr3_0876]

8. adenosylmethionine decarboxylase (ADMDC), EC 4.1.1.50
   H+ + S-Adenosyl-L-methionine → CO2 + S-Adenosylmethioninamine  (cytosol)
   Genes: COBRAProtein653 [PAS_chr2-1_0202]

9. diphthine synthase (DIPS), EC 2.1.1.98
   S-Adenosyl-L-methionine + 2-(3-Carboxy-3-aminopropyl)-L-histidine → H+ + S-Adenosyl-L-homocysteine + 2-[3-Carboxy-3-(methylammonio)propyl]-L-histidine  (cytosol)
   Genes: COBRAProtein752 [PAS_chr2-1_0577]

10. adenosylhomocysteinase (AHCi), EC 3.3.1.1
   H2O + S-Adenosyl-L-homocysteine → Adenosine + L-Homocysteine  (cytosol)
   Genes: COBRAProtein660 [PAS_chr3_0890]

11. 5-methyltetrahydropteroyltriglutamate-homocysteine S-methyltransferase (MHPGLUT), EC 2.1.1.14
   L-Homocysteine + 5-Methyltetrahydropteroyltri-L-glutamate → L-Methionine + Tetrahydropteroyltri-L-glutamate  (cytosol)
   Genes: COBRAProtein227 [PAS_chr2-1_0160]

12. methionine synthase (METS), EC 2.1.1.13
   L-Homocysteine + 5-Methyltetrahydrofolate → L-Methionine + Tetrahydrofolate  (cytosol)
   Genes: COBRAProtein227 [PAS_chr2-1_0160] or COBRAProtein816 [PAS_chr4_0664]

13. Cystathionine gamma-synthase (CYSTGS), EC 2.5.1.48
   L-Cysteine + O-Acetyl-L-homoserine → H+ + Acetate + L-Cystathionine  (cytosol)
   Genes: COBRAProtein1001 [PAS_chr2-1_0752]

14. cystathionine g-lyase (CYSTGL), EC 4.4.1.1
   H2O + L-Cystathionine → Ammonium + L-Cysteine + 2-Oxobutanoate  (cytosol)
   Genes: COBRAProtein738 [PAS_chr1-4_0489]

15. O-succinylhomoserine lyase (L-cysteine) (SHSL1), EC 4.2.99.9
   L-Cysteine + O-Succinyl-L-homoserine → H+ + Succinate + L-Cystathionine  (cytosol)

16. cystathionine b-lyase (CYSTL), EC 4.4.1.8
   H2O + L-Cystathionine → Ammonium + L-Homocysteine + Pyruvate  (cytosol)
   Genes: COBRAProtein168 [PAS_chr2-1_0358]

17. 2-keto-4-methylthiobutyrate transamination (UNK3), EC 2.6.1.57
   L-Glutamate + 2-keto-4-methylthiobutyrate → 2-Oxoglutarate + L-Methionine  (cytosol)
   Genes: COBRAProtein43 [PAS_chr1-4_0608] or COBRAProtein45 [PAS_chr4_0147]

Genes: COBRAProtein124, COBRAProtein168, COBRAProtein227, COBRAProtein229, COBRAProtein653, COBRAProtein660, COBRAProtein738, COBRAProtein752, COBRAProtein823, COBRAProtein844, COBRAProtein845, COBRAProtein816, COBRAProtein852, COBRAProtein43, COBRAProtein45, COBRAProtein1001